Pathway figure: Suppression of Cancer Progression by MGAT1 shRNA Knockdown
Paper: Suppression of Cancer Progression by MGAT1 shRNA Knockdown. Reza Beheshti Zavareh, et al. PLoS One. 2012;7(9):e43721. PMC3434202, Figure 1
Candidate Homo sapiens genes, from OCR of the figure and alias matching: MGAT1, MGAT2, MGAT5

Caption: Oligosaccharyltransferase (OST) substitutes NXS/T sites of proteins in the rough endoplasmic reticulum (RER), transferring the pre-assembled glycan from Glc3Man9GlcNAc2-pp-dolichol to the Asn. Glycoproteins traffic to the Golgi where the N-glycans are remodeled, and the structural details depend on enzyme expression and UDP-GlcNAc supply. The branching enzymes Mgat1, Mgat2, Mgat4, and Mgat5 differ in Km values for UDP-GlcNAc “D” and for glycoprotein acceptor “A”. The pathway has evolved for pathway ultrasensitivity to UDP-GlcNAc. The epitopes are completed in the trans-Golgi (small box) where efficient substitution with Gal generates the LacNAc epitope, and can be extended by poly-LacNAc. Further extension with galactose generates epitopes for galectin binding, with effects on receptor dynamics, interactions and trafficking.
